Generation of precursor metabolites and energy

Organism: Oryza sativa
Source: Plant Reactome R-OSA-2961031; GO: generation of precursor metabolites and energy (GO:0006091)

Part of: Metabolism and regulation
Sub-pathways:
- Mitochondrial pyruvate metabolism
- TCA cycle (plant)

Members (sub-pathways included) (32): LOC4350660, LOC_OS01G22520, LOC_OS02G01500.1, LOC_OS02G10070, LOC_OS05G06750, LOC_OS06G01630.1, LOC_OS06G30460.1, LOC_OS07G22720.1, LOC_Os04g40310, LOC_Os10g35960, Os01g0276100, Os01g0649100, Os02g0595500, Os02g0621700, Os02g0739600, Os03g0136900, Os03g0337900, Os04g0394200, Os05g0574400, Os06g0246500, Os07g0496200, Os07g0577700, Os07g0695800, Os08g0120000, Os08g0191100, Os08g0536000, Os09g0509200, SDH1, SDH2-2, SDH3-1, SDH3-2, SDH4
Oryza sativa Indica Group genes: OsI_15669